Organism: Mus musculus
Source: miRTarBase
Content: experimentally tested microRNA to target interactions; genes are those of the organism named

Weak evidence from HITS-CLIP聽, PMID 24038734 (1):
Pxdn

microRNA: hsa-miR-8068
